Chaperonin-containing T-complex
Organism: Saccharomyces cerevisiae S288C
Complex Portal accession: CPX-2156
Also called: Cytosolic chaperonin containing TCP1; TriC; TCP-1 ring complex; cytosolic chaperonin-containing TCP-1; Cytosolic chaperonin CCT complex; CCT
Assembly: Hexadecameric

Group II Heat Shock Protein 60 chaperonins which catalyses the cytoplasmic ATP-dependent folding of newly synthesized proteins.

Properties: TCP1 displays a classic chaperonin architecture, with two heterogeneous 8-membered rings stacked back-to-back, enclosing a folding cavity. The two rings each contain eight different subunits that form a double-toroid. Each ring encloses a cavity volume of approximately 145 000 A E-3. The N- and C-termini of all subunits, except one, come together on the inside of the ring, in a network of beta-sheets at the ring-ring interface, which forms the 'cavity floor'. Mol. wt = approximately 850 to 900 kDa

Gene Ontology: unfolded protein binding (GO:0051082); chaperonin-containing T-complex (GO:0005832); protein folding (GO:0006457)

Components:
- ATP (CHEBI:15422), 16 copies
- TCP1 (T-complex protein 1 subunit alpha, UniProt P12612), 2 copies
- CCT2 (T-complex protein 1 subunit beta, UniProt P39076), 2 copies
- CCT3 (T-complex protein 1 subunit gamma, UniProt P39077), 2 copies
- CCT4 (T-complex protein 1 subunit delta, UniProt P39078), 2 copies
- CCT6 (T-complex protein 1 subunit zeta, UniProt P39079), 2 copies
- CCT5 (T-complex protein 1 subunit epsilon, UniProt P40413), 2 copies
- CCT7 (T-complex protein 1 subunit eta, UniProt P42943), 2 copies
- CCT8 (T-complex protein 1 subunit theta, UniProt P47079), 2 copies

PDB structures: 4v81
Evidence: physical interaction evidence used in manual assertion (ECO:0000353); intact:EBI-6994495
References: PMID 21701561